Ortholog: CDP-3, 6-dideoxy-D-glycero-D-glycero-4-hexulose-5-epimerase
KEGG ortholog K15857
Symbol: ascE
EC: 5.1.-.-

[Reactions catalysed]
* CDP-4-dehydro-3,6-dideoxy-D-glucose <=> CDP-4-dehydro-3,6-dideoxy-D-glucose epimer (R08708)

[Pathways]
* O-Antigen nucleotide sugar biosynthesis (map00541)
* Metabolic pathways (map01100)
* Biosynthesis of nucleotide sugars (map01250)

[Modules]
* CDP-Asc biosynthesis, Glc-1P => CDP-Asc (M01031)

[References]
* Thorson JS et al. Studies of the biosynthesis of 3,6-dideoxyhexoses: molecular cloning and characterization of the asc (ascarylose) region from Yersinia pseudotuberculosis serogroup VA. J Bacteriol 176:5483-93 (1994) PMID:8071227
